# Mitogen-activated protein kinase kinase kinase 2 (MAP3K2, UniProt Q9Y2U5)

Organism: Homo sapiens
EC: 2.7.11.25

## Function
Component of a protein kinase signal transduction cascade. Regulates the JNK and ERK5 pathways by phosphorylating and activating MAP2K5 and MAP2K7. Plays a role in caveolae kiss-and-run dynamics

## Regulation
Mitogen-activated protein kinase kinase kinase 2 activates (+) Dual specificity mitogen-activated protein kinase kinase 3
Mitogen-activated protein kinase kinase kinase 2 activates (+) [Dual specificity mitogen-activated protein kinase kinase 3:Phosphate]
Mitogen-activated protein kinase 14 with Magnesium activates (+) Mitogen-activated protein kinase kinase kinase 2
Mitogen-activated protein kinase kinase kinase 2 activates (+) Heat shock protein beta